Organism: Homo sapiens

Complexes listed under this subunit:
[this subunit] x2 [PDB; PDB:8pp8, PDB:8ppg, PDB:8pp9, PDB:8pph, PDB:8ppj, PDB:8ppe, PDB:8ppd, PDB:8ppa]

Subunit: ITPKA